Purine nucleotide biosynthesis in Schistosoma mansoni (Blood fluke)

Class: Purine metabolism

Member: Adenylate kinase 2, gene Smp_061940, UniProt A0A3Q0KGQ7, EC 2.7.4.3
  AMP + ATP = 2 ADP [RHEA:12973] PMID:22841753
  Cofactors: Mg(2+)
  Location: Cytoplasm, cytosol
  Evidence for the pathway: curator inference (PMID:22841753)
Member: Adenylate kinase 1, gene Smp_071390, UniProt G4V9S0, EC 2.7.4.3
  AMP + ATP = 2 ADP [RHEA:12973] PMID:22841753
  Cofactors: Mg(2+)
  Location: Cytoplasm
  Evidence for the pathway: curator inference (PMID:22841753)
Member: Nucleoside diphosphate kinase, gene Smp_092750, UniProt A0A3Q0KJ78, EC 2.7.4.6
  a 2'-deoxyribonucleoside 5'-diphosphate + ATP = a 2'-deoxyribonucleoside 5'-triphosphate + ADP [RHEA:44640]
  a ribonucleoside 5'-diphosphate + ATP = a ribonucleoside 5'-triphosphate + ADP [RHEA:18113]
  GDP + ATP = GTP + ADP [RHEA:27686] PMID:31103556
  Cofactors: Mg(2+)
  Evidence for the pathway: curator inference (PMID:31103556, PMID:33072110)
